Organism: Homo sapiens
Source: DisGeNet, disease

Members (101):
1. ABCG1, ACADM, ACE, ADIPOQ, AHR, AKAP11, AKAP12, AKAP14, AKR1C2, ANXA2, ANXA5, APBB2, APP, ARHGEF12, BCAT1, CALM1, CAV1, CAVIN1, CD36, CLIC4, CNR1, COPG2, CTSD, CYP2D6, DNAH11, DRD2, DYNC1LI2, FBLN2, FBXO21, FEZ2, FGF1, FSTL1, FTO, GDF15, GH1, GHRL, GNB3, GRB14, GSN, HDHD2, HTR2C, HYCC2, IDO1, IGFBP5, INSIG2, IPO11, IQGAP1, KCNMA1, KCNMB1, LARGE1
2. LBP, LEP, LPGAT1, MAP4, MAPRE1, MAPT, ME1, MEST, MMP12, MMP2, MPRIP, MYO10, MYO1B, NDC1, NDUFB9, NEK7, NID1, NPR3, OSBPL8, OXT, PALLD, PCYOX1, PIK3CA, POMC, PPARD, PRKD3, PRPS1, PYCARD, RAMP2, RFNG, RPL28, RPS28, RPS8, RYK, SEPSECS, SESTD1, SETBP1, SIPA1L1, SLU7, SORBS2, SPARC, SPTBN1, STIM2, STS, TNF, TPM4, TSEN2, VIM, VPS13D, ZDHHC2
3. ZWILCH

Category: Weight Gain